Pathway: L-proline biosynthesis
Organism: Koribacter versatilis (strain Ellin345)

Class: Amino-acid biosynthesis

Sub-pathway: L-glutamate 5-semialdehyde from L-glutamate
Step 2 of 2: Gamma-glutamyl phosphate reductase, gene proA (Acid345_1268), UniProt Q1IS80, EC 1.2.1.41
  L-glutamate 5-semialdehyde + phosphate + NADP(+) = L-glutamyl 5-phosphate + NADPH + H(+) [RHEA:19541]
  Location: Cytoplasm
  Function: Catalyzes the NADPH-dependent reduction of L-glutamate 5-phosphate into L-glutamate 5-semialdehyde and phosphate. The product spontaneously undergoes cyclization to form 1-pyrroline-5-carboxylate.
  Evidence for the pathway: by sequence model
